iMM904: Alternate Carbon Metabolism
Organism: Saccharomyces cerevisiae S288C
27 reactions and 42 genes.

1. 1 3 beta glucan synthase (13GS)
   UDPglucose → 1 3 beta D Glucan + H+ + UDP  (cytosol)
   Genes: ((ELO2 and GSC2) and GAS2) or ((ELO2 and GSC2) and GAS3) or ((ELO2 and FKS3) and GAS3) or ((ELO2 and FKS1) and GAS4) or ((ELO2 and FKS3) and GAS4) or ((ELO2 and GSC2) and GAS5) or ((ELO2 and FKS1) and GAS5) or ((ELO2 and FKS3) and GAS5) or ((ELO2 and FKS1) and GAS2) or ((ELO2 and FKS3) and GAS2) or ((ELO2 and GSC2) and GAS4) or ((ELO2 and FKS1) and GAS3) or ((ELO2 and GSC2) and GAS1) or ((ELO2 and FKS1) and GAS1) or ((ELO2 and FKS3) and GAS1)

2. 1 6 beta glucan synthase (16GS)
   UDPglucose → 1 6 beta D Glucan + H+ + UDP  (cytosol)
   Genes: KRE6 or SKN1

3. Acetaldehyde condensation (ACALDCD)
   2 Acetaldehyde → R Acetoin  (cytosol)
   Genes: PDC1 or PDC6 or PDC5

4. R R  butanediol dehydrogenase (BTDD_RR), EC 1.1.1.4
   R R 2 3 Butanediol + NAD+ ⇌ R Acetoin + H+ + NADH  (cytosol)
   Genes: BDH1

5. Endopolygalacturonase  extracellular (EPGALURSe)
   H2O + Pectin → D-Galacturonate  (extracellular space)
   Genes: PGU1

6. Aminoacetone:oxygen oxidoreductase(deaminating)(flavin-containing) (AACTOOR), EC 1.4.3.4, 1.4.3.21, 1.4.3.6
   Aminoacetone + H2O + O2 → Hydrogen peroxide + Methylglyoxal + Ammonium  (cytosol)

7. L-Lactaldehyde:NADP+ 1-oxidoreductase (LALDO3), EC 1.1.1.283, 1.2.1.49
   H+ + Methylglyoxal + NADPH → L-Lactaldehyde + NADP+  (cytosol)
   Genes: GRE2 or GRE3

8. Lactaldehyde dehydrogenase (LCADi), EC 1.2.1.22
   H2O + L-Lactaldehyde + NAD+ → 2 H+ + L-Lactate + NADH  (cytosol)

9. Lactoylglutathione lyase (LGTHL), EC 4.4.1.5
   Reduced glutathione + Methylglyoxal → (R)-S-Lactoylglutathione  (cytosol)
   Genes: GLO1

10. Hydroxyacylglutathione hydrolase (GLYOX), EC 3.1.2.6
   H2O + (R)-S-Lactoylglutathione → Reduced glutathione + H+ + D-Lactate  (cytosol)
   Genes: GLO2

11. D lactate dehydrogenase  cytosolicmitochondrial (D_LACDcm)
   2 Ferricytochrome c C42H52FeN8O6S2 [mitochondria] + D-Lactate [cytosol] → 2 Ferrocytochrome c C42H53FeN8O6S2 [mitochondria] + Pyruvate [cytosol]
   Genes: (CYC1 and DLD1) or (CYC7 and DLD1) or (CYC1 and DLD3) or (CYC7 and DLD3)

12. Glycogen  starch  synthase (GLYGS)
   H2O + UDPglucose → 1 4 alpha D Glucosyl n + H+ + UDP  (cytosol)
   Genes: (GLG1 and GSY1) or (GLG2 and GSY1) or (GLG1 and GSY2) or (GLG2 and GSY2)

13. 1 4 alpha glucan branching enzyme (GBEZ)
   1 4 alpha D Glucosyl n → Glycogen + H2O  (cytosol)
   Genes: GLC3

14. Glucan 1 4 alpha glucosidase (GLCGSD)
   Glycogen + H2O → D-Glucose  (cytosol)
   Genes: GDB1

15. D sorbitol reductase (SBTR), EC 1.1.1.72, 1.1.1.19, 1.1.1.21, 1.1.1.2
   D-Glucose + H+ + NADPH → NADP+ + D-Sorbitol  (cytosol)
   Genes: GRE3

16. D sorbitol dehydrogenase  D fructose producing (SBTD_D2), EC 1.1.1.14, 1.1.1.15
   NAD+ + D-Sorbitol → D-Fructose + H+ + NADH  (cytosol)
   Genes: SOR1

17. Glycogen phosphorylase (GLCP)
   Glycogen + Phosphate → D-Glucose 1-phosphate  (cytosol)
   Genes: GPH1

18. Hydroxyacylglutathione hydrolase  mitochondrial (GLYOXm), EC 3.1.2.6
   H2O + (R)-S-Lactoylglutathione → Reduced glutathione + H+ + D-Lactate  (mitochondria)
   Genes: GLO4

19. Glucan 1 4 alpha glucosidase  vacuole (GLCGSDv)
   Glycogen + H2O → D-Glucose  (vacuole)
   Genes: SGA1

20. Glycogen synthase  UDPGlc (GLCS2)
   UDPglucose → Glycogen + H+ + UDP  (cytosol)
   Genes: (GLG1 and GSY2) or (GLG1 and GSY1) or (GLG2 and GSY1) or (GLG2 and GSY2)

21. Methylglyoxal synthase (MGSA), EC 4.2.3.3
   Dihydroxyacetone phosphate → Methylglyoxal + Phosphate  (cytosol)

22. L sorbitol dehydrogenase  L sorbose producing (SBTD_L), EC 1.1.1.14
   NAD+ + L Sorbitol → H+ + NADH + L Sorbose  (cytosol)
   Genes: SOR1

23. Sucrose hydrolyzing enxyme  extracellular (SUCRe), EC 3.2.1.26, 3.2.1.10, 2.4.1.9, 2.4.1.10, 3.2.1.48, 3.2.1.20, 2.4.1.4
   H2O + Sucrose → D-Fructose + D-Glucose  (extracellular space)
   Genes: SUC2

24. Alpha,alpha-trehalose-phosphate synthase (UDP-forming) (TRE6PS), EC 2.4.1.15
   D-Glucose 6-phosphate + UDPglucose → H+ + Alpha,alpha'-Trehalose 6-phosphate + UDP  (cytosol)
   Genes: (TPS1 and TPS2 and TSL1) or (TPS1 and TPS2 and TPS3)

25. Trehalose-phosphatase (TRE6PP), EC 3.1.3.12
   H2O + Alpha,alpha'-Trehalose 6-phosphate → Phosphate + Trehalose  (cytosol)
   Genes: (TPS1 and TPS2 and TSL1) or (TPS1 and TPS2 and TPS3)

26. Alpha,alpha-trehalase (TREH), EC 3.2.1.28
   H2O + Trehalose → 2 D-Glucose  (cytosol)
   Genes: NTH1 or NTH2

27. Alpha alpha trehalase  vacuolar (TREHv), EC 3.2.1.28
   H2O + Trehalose → 2 D-Glucose  (vacuole)
   Genes: ATH1